GMDS (GDP-mannose 4,6-dehydratase)
Signalling relations curated in SPIKE. Organism: Homo sapiens.

Interacts with: GMDS (Y2H) [PMID 16189514]; GMDS (Y2H) [PMID 16189514]